Opening, voltage-gated calcium channels leads to Increased, Intracellular Calcium overload
Key event relationship 3040, AOP-Wiki
Upstream event: Opening, voltage-gated calcium channels
Downstream event: Increased, Intracellular Calcium overload

Part of:
- Calcium overload in dopaminergic neurons of the substantia nigra leading to parkinsonian motor deficits (AOP 464)